MNXR100394: GP1c alpha (homo sapiens) exchange

Reaction: GP1c alpha (homo sapiens) (MNXM1104886) [side 1] = GP1c alpha (homo sapiens) (MNXM1104886) [side 2]
Mass and charge balanced. Transport between compartments.
Compounds:
- GP1c alpha (homo sapiens) (MNXM1104886; biggM:gp1calpha_hs), C89H147N6O55*, charge 0, SMILES [*]C(=O)N[C@@H](CO[C@@H]1O[C@H](CO)[C@@H](O[C@@H]2O[C@H](CO)[C@H](O)[C@H](O[C@]3(C(=O)O)C[C@H](O)[C@@H](NC(C)=O)[C@H]([C@H](O)[C@@H](CO)O[C@]4(C(=O)O)C[C@H](O)[C@@H](NC(C)=O)[C@H]([C@H](O)[C@@H](CO)O[C@]5(C(=O)O)C[C@H](O[C@H]6O[C@H](CO)[C@H](O)[C@H](O[C@@H]7O[C@H](CO)[C@H](O)[C@H](O[C@]8(C(=O)O)C[C@H](O)[C@@H](NC(C)=O)[C@H]([C@H](O)[C@H](O)CO)O8)[C@H]7O)[C@H]6NC(C)=O)[C@@H](NC(C)=O)[C@H]([C@H](O)[C@H](O)CO)O5)O4)O3)[C@H]2O)[C@H](O)[C@H]1O)[C@H](O)/C=C/CCCCCCCCCCCCC

The same reaction in each source database:
- BiGG EX_gp1calpha_hs_e (GP1c alpha (homo sapiens) exchange): GP1c alpha  (homo sapiens) [model boundary] = GP1c alpha  (homo sapiens) [extracellular]
- BiGG GP1CALPHAte (Gp1calpha hs transport): GP1c alpha  (homo sapiens) [extracellular] = GP1c alpha  (homo sapiens) [cytosol]
- BiGG GP1CALPHAtg (Gp1calpha hs intracellular transport): GP1c alpha  (homo sapiens) [Golgi] = GP1c alpha  (homo sapiens) [cytosol]
